Transcription factor: GRHL2 (grainyhead like transcription factor 2)
Organism: Homo sapiens
Source: CollecTRI
Content: signed transcription factor to target gene interactions collected from curated and text-mined resources

Activated targets (1):
- NKX2-1 (NK2 homeobox 1): ExTRI, Pavlidis2021; PMID 22955271

Repressed targets (1):
- ZEB1 (zinc finger E-box binding homeobox 1): SIGNOR; PMID 23814079

Targets with no sign in the literature, counted as activated by default (8):
- CDC42SE1 (CDC42 small effector 1): ExTRI; PMID 22223680
- CDH1 (cadherin 1): ExTRI; PMID 20978075, 21377456
- CLDN3 (claudin 3): ExTRI; PMID 22696678
- CLDN4 (claudin 4): ExTRI, GEREDB; PMID 20978075, 22696678
- ERBB3 (erb-b2 receptor tyrosine kinase 3): ExTRI; PMID 23814079
- GRHL2 (grainyhead like transcription factor 2): ExTRI; PMID 20938050, 23943797
- RAB25 (RAB25, member RAS oncogene family): ExTRI; PMID 22696678
- TERT (telomerase reverse transcriptase): ExTRI, NTNU curated; PMID 20938050
